MYO5B: pathway-derived functional interactions
Reactome functional interaction network. Organism: Homo sapiens.

- MYO5B acts on [catalysis] AQP2.
- MYO5B is functionally linked, without direction, to [same complex] RAB11A, RAB11FIP2.